MNXR178167: MCPTSR-RXN.c

Reaction: TSR-GLU + methanol = TSR-GLUME + H2O
Not balanced or not checked.
EC numbers: 3.1.1.-

The same reaction in each source database:
- ModelSEED rxn27991 (MCPTSR-RXN.c): H2O + TSR-GLUME = Methanol + TSR-GLU
